ins-7
Organism: Caenorhabditis elegans
Protein name: Insulin-like peptide 7

Receptors in cell-cell communication lists:
- daf-2 (Insulin-like receptor): listed by Armingol 2022; Insulin signaling; secreted; ILP to IGFR; literature supported